C186 65
Mus musculus, Comparative Toxicogenomics Database, MeSH C090291

Interactions in context:
- [C186 65 binds to and results in increased activity of F2R protein] inhibits the reaction [Colforsin results in increased chemical synthesis of Cyclic AMP] (PMID 22207716)
- [C186 65 binds to and results in increased activity of F2R protein] which results in decreased chemical synthesis of Cyclic AMP (PMID 22207716)
